Regulog: BL0176 - Bifidobacteriaceae
Species: Bifidobacteriaceae
Database: RegPrecise 3
Biological process: Carbohydrate metabolism
Regulator family: LacI
Regulator type: Transcription factor
Genomes: Bifidobacterium longum NCC2705 (4 genes); Bifidobacterium adolescentis ATCC 15703 (4 genes); Bifidobacterium dentium Bd1 (4 genes)
Most common sites: AATATGTAACGGTACGTGTG, AATATGTACCGTTACATATT, CATATGTGCCGATACATATT, AATATGTAACGGTACATACG, CGTATGTACCGTTACATATT, TATATGTATCGTTACATATA

Regulated gene orthologs, most conserved first:
- abfA (Alpha-N-arabinofuranosidase (EC 3.2.1.55)): 3 of 3 genomes (BL0181, BAD_1524, BDP_2091)
- nagA (Alpha-N-acetylgalactosaminidase (EC 3.2.1.49)): 3 of 3 genomes (BL0177, BAD_1525, BDP_2092)
- xynD (Endo-1,4-beta-xylanase): 2 of 3 genomes (BAD_1527, BDP_2094)
- PF07944 (Putative glycosyl hydrolase of unknown function, DUF1680): 1 of 3 genomes (BL0174)
